A drug group

## Class
* Antineoplastic
* DG01918  Tyrosine kinase inhibitor
* DG01917  Receptor tyrosine kinase inhibitor

This drug group is VEGFR inhibitor.
KEGG drug group DG03203

## Members
* D03218  Axitinib (JAN/USAN)  <JP/US>
* Cediranib
* D08881  Cediranib (USAN/INN)
* D08883  Cediranib maleate (JAN/USAN)
* Tivozanib
* D09683  Tivozanib (USAN/INN)
* D10190  Tivozanib hydrochloride (USAN)  <US>
